Pathway figure: Deoxyuracil in DNA in Health and Disease
Paper: Deoxyuracil in DNA in Health and Disease. Joydeep Chakraborty, et al. Curr Opin Clin Nutr Metab Care. ;23(4):247-252. PMC7347158, F1

Caption: Uracil accumulation in DNAThe top schematic shows the conversion of dUTP to dUMP by dUTPase. dTTP is synthesized from either dUMP via de novo thymidylate biosynthesis pathway or from thymidine via the salvage pathway. The bottom schematic represents the reactions during an elevated dUTP/dTTP and low dUTPase activity. High dUTP results in an elevated rate of uracil incorporation into DNA by DNA polymerase. Uracil is excised under action of BER. Excessive excision and repair of uracil leads to chromosomal fragmentation and cell death.
